c-Src Regulates Akt Signaling in Response to Ghrelin via Beta-Arrestin Signaling-Independent and -Dependent Mechanisms
c-Src Regulates Akt Signaling in Response to Ghrelin via β-Arrestin Signaling-Independent and -Dependent Mechanisms. Maria Lodeiro, et al. PLoS One. 2009;4(3):e4686. PMC2650409, F6

Binding of ghrelin to GHS-R1a activates the generation of the second messenger PtdIns(3,4,5)P3 (PIP3) by PI3K activation through Gi/o-protein dependent signaling pathway. Akt translocates to the plasma membrane by binding to PIP3 where it is phosphorylated at Y by the membrane bound c-Src. This phosphorylation (Y) is followed by phosphorylation of Akt A-loop (T308) and HM (S473) by PDK1 and mTORC2 respectively. Once the receptor is activated, a second signaling pathway is mediated by β-arrestins 1 and 2, involving the recruitment of GHS-R1a, c-Src and Akt into an β-arrestin-scaffolded complex.

Text mining of the figure suggests these Homo sapiens genes: PDK1, MLST8, RICTOR, MTOR, REST
Text mining of the figure suggests these Mus musculus genes: Pdk1, Src, Mlst8, Rictor, Mtor, Rest
